Caption: Schematic diagram for the mechanism of dexmedetomidine regulating vascular leakage by inhibiting ferroptosis via modulating metabolic reprogramming and inhibiting mitochondria fission. Dexmedetomidine enhanced the expression of G6PD by Nrf2 and activated the metabolic pathway of PPP, led to an increase of GSH, and reduced lipid peroxidation. Meanwhile, Dex antagonized sepsis-induced excessive mitochondrial fission to reduce ROS production.
Paper: Protective Effects of Dexmedetomidine on Sepsis-Induced Vascular Leakage by Alleviating Ferroptosis via Regulating Metabolic Reprogramming. Han She, et al. J Inflamm Res. 2021;14:6765-6782. PMC8670891, F8
Pathway figure: Protective Effects of Dexmedetomidine on Sepsis-Induced Vascular Leakage by Alleviating Ferroptosis via Regulating Metabolic Reprogramming
